Pathway figure: Toward a Better Classification System for NK-LGL Disorders
Paper: Toward a Better Classification System for NK-LGL Disorders. Gaëlle Drillet, et al. Front Oncol. 2022;12:821382. PMC8843930, F1
Possible Homo sapiens genes, matched automatically to the figure's text: IL6R, FAS, MTOR, STAT3, TET2, MYC, CCL2
Possible Mus musculus genes, matched automatically to the figure's text: ras, Fas, Mtor, Stat3, Tet2, mc, Bc1, Myc, Ccl2

Caption: Signaling pathways and mutations involved in NK-LGL leukemia pathogenesis. STAT3, RAS/MAPK and PI3K/AKT pathways are constitutionally activated in NK-LGL leukemia. The PI3K/AKT pathway leads to the activation of m-TOR and NFκB. STAT3 and NFκB promote the transcription of anti-apoptotic genes such as bcl-2 ou mcl-1. TNFAIP3 can undergo an inactivating mutation of the A20 protein that negatively regulates NFκB. LGLs are resistant to Fas mediated apoptosis. A TET2 loss-of-function mutation is found in 34% of NK-LGLs. The gene encoding the chemokine CCL22 is mutated in 20% of NK-LGLs. Fas, First Apoptosis Signal; FasL, FasLigand; IL, interleukin; IL-R, interleukin-receptor; Jak, Janus Kinase; STAT3, Signal transducer and activator of transcription 3; PDGF-BB, platelet-derived growth factor BB; MEK, mitogen activated protein kinase; ERK, extracellular-signal-regulated kinase; PI3K, phosphatidyl Inositol 3-Kinase; mTOR, mammalian target of rapamycin; NFκB, nuclear factor kappa B; Mcl1, Myeloid cell leukemia1; Bcl, B-cell lymphoma 2; CCL22, C-C Motif Chemokine Ligand 22; 5-mc, 5-methylcytosin; 5hmc, 5-hydroxymethylcytosin; TET2, Ten-eleven-translocation 2.
